Propanoate degradation in Corynebacterium glutamicum (strain ATCC 13032 / DSM 20300 / JCM 1318 / BCRC 11384 / CCUG 27702 / LMG 3730 / NBRC 12168 / NCIMB 10025 / NRRL B-2784 / 534)

Class: Organic acid metabolism

Member: Aconitate hydratase A, gene acn (Cgl1540), UniProt Q8NQ98, EC 4.2.1.3, 4.2.1.99
  citrate = D-threo-isocitrate [RHEA:10336] PMID:20647021
  (2S,3R)-3-hydroxybutane-1,2,3-tricarboxylate = 2-methyl-cis-aconitate + H2O [RHEA:17941]
  Cofactors: [4Fe-4S] cluster
  Evidence for the pathway: curator inference (PMID:20647021)
Member: Probable 2-methylisocitrate lyase 2, gene prpB2 (Cgl0658), UniProt Q8NSL2, EC 4.1.3.30
  (2S,3R)-3-hydroxybutane-1,2,3-tricarboxylate = pyruvate + succinate [RHEA:16809]
  Cofactors: Mg(2+)
  Function: Involved in the catabolism of short chain fatty acids (SCFA) via the 2-methylcitrate cycle I (propionate degradation route). Catalyzes the thermodynamically favored C-C bond cleavage of (2R,3S)-2-methylisocitrate to yield pyruvate and succinate via an alpha-carboxy-carbanion intermediate.
  Evidence for the pathway: by similarity
Member: 2-methylcitrate synthase 2, gene prpC2 (Cgl0659), UniProt Q8NSL1, EC 2.3.3.5, 2.3.3.16
  propanoyl-CoA + oxaloacetate + H2O = (2S,3S)-2-methylcitrate + CoA + H(+) [RHEA:23780] PMID:11976302
  oxaloacetate + acetyl-CoA + H2O = citrate + CoA + H(+) [RHEA:16845] PMID:11976302
  Evidence for the pathway: curator inference (PMID:11976302)
Member: 2-methylcitrate dehydratase 2, gene prpD2 (Cgl0657), UniProt Q8NSL3, EC 4.2.1.79, 4.2.1.3
  (2S,3S)-2-methylcitrate = 2-methyl-cis-aconitate + H2O [RHEA:17725]
  citrate = D-threo-isocitrate [RHEA:10336]
  Function: Involved in the catabolism of short chain fatty acids (SCFA) via the 2-methylcitrate cycle I (propionate degradation route). Catalyzes the dehydration of 2-methylcitrate (2-MC) to yield the cis isomer 2-methyl-aconitate (PubMed:11976302). Could also catalyze the dehydration of citrate and the hydration of cis-aconitate (By similarity).
  Evidence for the pathway: curator inference (PMID:11976302)
